Ortholog: DELLA protein
KEGG ortholog K14494
Symbol: DELLA

## Pathways
  Plant hormone signal transduction (map04075)

## Functional classification
  KEGG Orthology (KO) > Brite Hierarchies > Protein families: genetic information processing > Transcription factors
  Transcription factors > Eukaryotic type > Other transcription factors > GRAS

## Genes in model organisms
  Arabidopsis thaliana (thale cress): GAI, RGL1, RGA1, RGL2, RGL3
  Oryza sativa japonica (Japanese rice): SLRL1, GAI

## References
  Ogawa M et al. Rice gibberellin-insensitive gene homolog, OsGAI, encodes a nuclear-localized protein capable of gene activation at transcriptional level. Gene 245:21-9 (2000) doi:10.1016/s0378-1119(00)00018-4
  Wen CK and Chang C. Arabidopsis RGL1 encodes a negative regulator of gibberellin responses. Plant Cell 14:87-100 (2002) doi:10.1105/tpc.010325
  Djakovic-Petrovic T et al. DELLA protein function in growth responses to canopy signals. Plant J 51:117-26 (2007) doi:10.1111/j.1365-313X.2007.03122.x
  McGinnis KM et al. The Arabidopsis SLEEPY1 gene encodes a putative F-box subunit of an SCF E3 ubiquitin ligase. Plant Cell 15:1120-30 (2003) doi:10.1105/tpc.010827
  Cenci A and Rouard M. Evolutionary Analyses of GRAS Transcription Factors in Angiosperms. Front Plant Sci 8:273 (2017) doi:10.3389/fpls.2017.00273
